RHEA:11844: formate C-acetyltransferase

Enzyme classification: EC 2.3.1.54, formate C-acetyltransferase
Equation: formate + acetyl-CoA = pyruvate + CoA
Left side:
- formate: CHEBI:15740; formula CHO2, charge -1; SMILES O=C[O-]
- acetyl-CoA [acetyl-CoA(4−)]: CHEBI:57288; formula C23H34N7O17P3S, charge -4; SMILES CC(=O)SCCNC(=O)CCNC(=O)[C@H](O)C(C)(C)COP(=O)([O-])OP(=O)([O-])OC[C@H]1O[C@@H](n2cnc3c(N)ncnc32)[C@H](O)[C@@H]1OP(=O)([O-])[O-]
Right side:
- pyruvate: CHEBI:15361; formula C3H3O3, charge -1; SMILES CC(=O)C(=O)[O-]
- CoA [coenzyme A(4−)]: CHEBI:57287; formula C21H32N7O16P3S, charge -4; SMILES CC(C)(COP(=O)([O-])OP(=O)([O-])OC[C@H]1O[C@@H](n2cnc3c(N)ncnc32)[C@H](O)[C@@H]1OP(=O)([O-])[O-])[C@@H](O)C(=O)NCCC(=O)NCCS
Reaction SMILES (left to right): [H]C(=O)[O-].CC(=O)SCCNC(=O)CCNC(=O)[C@H](O)C(C)(C)COP(=O)([O-])OP(=O)([O-])OC[C@H]1O[C@@H](N2C=NC3=C2N=CN=C3N)[C@H](O)[C@@H]1OP(=O)([O-])[O-]>>CC(=O)C(=O)[O-].CC(C)(COP(=O)([O-])OP(=O)([O-])OC[C@H]1O[C@@H](N2C=NC3=C2N=CN=C3N)[C@H](O)[C@@H]1OP(=O)([O-])[O-])[C@@H](O)C(=O)NCCC(=O)NCCS
Status: approved, chemically balanced.
Gene Ontology function: GO:0008861 formate C-acetyltransferase activity
Cross-references: M-CSA M0030; EcoCyc PYRUVFORMLY-RXN; MetaCyc PYRUVFORMLY-RXN; KEGG R00212

Enzymes curated in Swiss-Prot (19 proteins, 18 organisms):
- Escherichia coli (strain K12): pflB, Formate acetyltransferase 1 (P09373; experimental; PMID:4615902); tdcE, PFL-like enzyme TdcE (P42632; physiological direction right-to-left; experimental; PMID:9484901)
- Chlamydomonas reinhardtii (Chlamydomonas smithii): PFL, Formate acetyltransferase (P37836)
- Clostridium pasteurianum: pfl, Formate acetyltransferase (Q46266)
- Haemophilus influenzae (strain ATCC 51907 / DSM 11121 / KW20 / Rd): pflB, Formate acetyltransferase (P43753; by similarity)
- Lactococcus lactis subsp. cremoris (strain MG1363): pfl, Formate acetyltransferase (O32799)
- Lactococcus lactis subsp. lactis (strain IL1403) (Streptococcus lactis): pfl, Formate acetyltransferase (O32797)
- Staphylococcus aureus (strain COL): pflB, Formate acetyltransferase (Q5HJF4; by similarity)
- Staphylococcus aureus (strain MRSA252): pflB, Formate acetyltransferase (Q6GK90; by similarity)
- Staphylococcus aureus (strain MSSA476): pflB, Formate acetyltransferase (Q6GCQ0; by similarity)
- Staphylococcus aureus (strain MW2): pflB, Formate acetyltransferase (Q7A1W9; by similarity)
- Staphylococcus aureus (strain Mu50 / ATCC 700699): pflB, Formate acetyltransferase (Q99WZ7; by similarity)
- Staphylococcus aureus (strain N315): pflB, Formate acetyltransferase (Q7A7X6; by similarity)
- Staphylococcus aureus (strain NCTC 8325 / PS 47): pflB, Formate acetyltransferase (Q2G1D8; by similarity)
- Staphylococcus aureus (strain USA300): pflB, Formate acetyltransferase (Q2FK44; by similarity)
- Staphylococcus aureus (strain bovine RF122 / ET3-1): pflB, Formate acetyltransferase (Q2YV53; by similarity)
- Staphylococcus epidermidis (strain ATCC 12228 / FDA PCI 1200): pflB, Formate acetyltransferase (Q8CTX6; by similarity)
- Staphylococcus epidermidis (strain ATCC 35984 / DSM 28319 / BCRC 17069 / CCUG 31568 / BM 3577 / RP62A): pflB, Formate acetyltransferase (Q5HKH9; by similarity)
- Streptococcus mutans serotype c (strain ATCC 700610 / UA159): pfl, Formate acetyltransferase (Q59934)

Literature: PMID:4615902, PMID:10425676, PMID:10648809
